# 4-(Methylnitrosamino)-1-(3-pyridyl)-1-butanol + UDP-glucuronate <=> NNAL-N-glucuronide + UDP
KEGG reaction R09427

Equation:
4-(Methylnitrosamino)-1-(3-pyridyl)-1-butanol + UDP-glucuronate <=> NNAL-N-glucuronide + UDP

Compounds:
UDP (C00015, C9H14N2O12P2)
UDP-glucuronate (C00167, C15H22N2O18P2)
4-(Methylnitrosamino)-1-(3-pyridyl)-1-butanol (C19574, C10H15N3O2)
NNAL-N-glucuronide (C19606, C16H23N3O8)

Substrate-product pairs:
UDP / UDP-glucuronate (RC00005)
4-(Methylnitrosamino)-1-(3-pyridyl)-1-butanol / NNAL-N-glucuronide (RC00033)

Pathways:
Metabolism of xenobiotics by cytochrome P450 (map00980)

Enzymes:
glucuronosyltransferase (EC 2.4.1.17)

Orthologs:
glucuronosyltransferase (UGT, K00699): human UGT2B11, UGT2A1, UGT2B28, UGT1A10, UGT1A8, UGT1A7, UGT1A6, UGT1A5, UGT1A9, UGT1A4, UGT1A1, UGT1A3, UGT2A2, UGT2B4, UGT2B7, UGT2B10, UGT2B15, UGT2B17, UGT2A3

Comment:
UGT1A4, UGT2B10
